WP5311 (SBML model, repository egonw/lipidmaps-wp-curation)

Publication: PMID 15938018, PMID 21942574

Isoglobo pathway in its entirety from [https://www.lipidmaps.org/resources/sphingomap SphinGOMAP].
Solid conversion arrows are documented according to Sphingomap. Dotted conversions are hypothetical, either not occurring or undocumented (Sphingomap details all possible permutations of a pathway to the final glycolipid).
Numbers represent the sphingomap IDs, to be converted. Metabolites coloured red are not yet in LIPIDMAPS
Metabolites with a dotted box are hypothetical. These may or may not exist on the pathway to the final product as several different routes could occur.
[CONVERSION:id58def4e6] Interaction is not connected [CONVERSION:idd69efa32] Interaction is not connected [-:-] Miriam data (PUBMED: 21942574) for id52287160 already exists. Ignoring... [-:-] Miriam data (PUBMED: 21942574) for id399dd961 already exists. Ignoring...


Species
- β3GalT-V: symbol species_0; initial 0; UniProt Q9Y2C3 B3GALT5. AKA β3-Galactosyltransferase (β3GalT) , B3GALT5 Annotation based on Book chapter, DOI: 10.1007/978-4-431-67877-9_6
- 432: symbol species_1; initial 0
- 418: symbol species_2; initial 0. S_id 418
- 372: symbol species_3; initial 0. S_id 372
- 399: symbol species_4; initial 0. S_id 399
- 417: symbol species_5; initial 0
- 423: symbol species_6; initial 0. S_id 423
- 425: symbol species_7; initial 0
- 375: symbol species_8; initial 0. S_id 375
- 395: symbol species_9; initial 0. S_id 395
- 428: symbol species_10; initial 0
- 433: symbol species_11; initial 0
- 394: symbol species_12; initial 0. S_id 394
- 397: symbol species_13; initial 0. S_id 397
- Cytolipin R: symbol species_14; initial 0. s_id 353
- 426: symbol species_15; initial 0. S_id 426
- LacCer: symbol species_16; initial 0; CHEBI:17950
- 393: symbol species_17; initial 0. S-id 393
- 384: symbol species_18; initial 0. S-id 384
- 416: symbol species_19; initial 0. S_ID 416
- 415: symbol species_20; initial 0. S_id 415
- 430: symbol species_21; initial 0. S_id 430
- 392: symbol species_22; initial 0. S_id 392
- 396: symbol species_23; initial 0. S_id 396
- Glycosphingolipid
metabolism: symbol species_24; initial 0
- iGB3: symbol species_25; initial 0. s_id 11 Galα1–4Galβ1–4Glcβ1Cer
- 434: symbol species_26; initial 0. s_id 434
- 378: symbol species_27; initial 0. S_id 378
- 419: symbol species_28; initial 0. S_id 419
- 385: symbol species_29; initial 0. S_id 385
- 374: symbol species_30; initial 0. s_id 374
- Forssman-like iGb4: symbol species_31; initial 0. S_id 398
- β3GalNAcT: symbol species_32; initial 0. AKA 3-N-acetylgalactosaminyltransferase [PMID:17212986]
- 422: symbol species_33; initial 0. S_id 422
- 424: symbol species_34; initial 0. S_id 424
- 383: symbol species_35; initial 0. S_id 383
- 381: symbol species_36; initial 0. S_id 381
- 400: symbol species_37; initial 0. S_id 400
- 427: symbol species_38; initial 0. S_id 427
- 371: symbol species_39; initial 0. S_id 371
- iGB4: symbol species_40; initial 0. s_id 377
- α1–3GalT: symbol species_41; initial 0. iGb3 synthase "Enzyme is not thought to be active in humans, [...], the human iGb3 synthase gene contains several mutations that render its product nonfunctional,([PMID:18630988]) and this has been supported by in vitro assays.(PMID:20206917])". Source: PMID 21942574
- 420: symbol species_42; initial 0. S_id 420
- iGB5: symbol species_43; initial 0. S_id=354 Galβ1-3GalNAcβ1-3Galα1-3Galβ1-4Glcβ-Cer
- 382: symbol species_44; initial 0. S_id 382
- 431: symbol species_45; initial 0
- 376: symbol species_46; initial 0. S_id 376
- 421: symbol species_47; initial 0. S_id 421
- 380: symbol species_48; initial 0. s_id 380
- 429: symbol species_49; initial 0. S_id 429
- 373: symbol species_50; initial 0. S_id 373
- NeuAcα2-IGB5: symbol species_51; initial 0. s_id 401 NeuAcα2-6Galβ1-3GalNAcβ1-3Galα1-3Galβ1-4Glcβ-Cer
- 365: symbol species_52; initial 0. s_id
- 379: symbol species_53; initial 0. S_id 379
- 435: symbol species_54; initial 0
- 411: symbol species_55; initial 0

Reactions
1. fcdda (catalysis): 427 => 422
2. ida283dfd3 (catalysis): 434 => 430
3. id83b29be2 (catalysis): 373 => 375
4. id52287160 (biochemical reaction): iGB3 => iGB4
   catalyst: β3GalNAcT
   PMID 21942574
5. id16c4a01a (catalysis): iGB3 => 384
6. e8c8c (catalysis): 425 => 423
7. id8654793f (catalysis): 394 => 396
8. idd8dd722c (catalysis): 365 => 371
9. idab4eb2a8 (catalysis): iGB3 => 434
10. idcb4ac2c6 (catalysis): 373 => 397
11. id47a5e42d (catalysis): Cytolipin R => 430
12. id7d7a1613 (catalysis): 396 => 371
13. idf24e2332 (catalysis): 393 => 394
14. f4cf4 (catalysis): 420 => 399
15. bdc8b (catalysis): 431 => 428
16. bf8ba (catalysis): 422 => 399
17. idf7b3a06d (catalysis): 378 => 382
18. idaefb814e (catalysis): 397 => 376
19. id70ea430f (catalysis): 372 => 393
20. id55ecd331 (catalysis): iGB3 => 411
21. b9b24 (catalysis): 428 => 423
22. idf914a8f8 (catalysis): 399 => 418
23. id504187ab (catalysis): 426 => 421
24. id8f5f7c96 (catalysis): 374 => 395
25. a6b03 (catalysis): 421 => 419
26. c70a4 (catalysis): 424 => 422
27. idea92e4f4 (catalysis): 395 => 396
28. ide4241a65 (catalysis): 394 => 376
29. fe833 (catalysis): 420 => 416
30. idaf5a044f (catalysis): 372 => 374
31. a4421 (catalysis): 420 => 419
32. d43fb (catalysis): 425 => 420
33. d7b0b (catalysis): 430 => 424
34. id399dd961 (biochemical reaction): iGB4 => iGB5
   catalyst: β3GalT-V
   PMID 21942574
35. fb626 (catalysis): 424 => 420
36. id227ad2d1 (catalysis): 381 => 383
37. idd694cbe8 (catalysis): 378 => 415
38. dabdd (catalysis): 421 => 416
39. id3746ba91 (catalysis): 435 => 433
40. a1e56 (catalysis): 431 => 425
41. idb0780428 (catalysis): Cytolipin R => 400
42. fba03 (catalysis): 429 => 427
43. id1c5380e5 (biochemical reaction): LacCer => iGB3
   non-essential activator: α1–3GalT
   PMID 21942574
44. id78de3db5 (catalysis): 384 => 385
45. f9a6e (catalysis): 433 => 429
46. idf7abed82 (catalysis): iGB3 => Cytolipin R
47. idda19c1f5 (catalysis): 382 => 383
48. idda0faff3 (catalysis): 374 => 375
49. id533938ef (catalysis): 375 => 396
50. idd0faaac6 (catalysis): Cytolipin R => 378
51. eef73 (catalysis): 424 => 421
52. id9627e4fb (catalysis): 378 => 417
53. d1081 (catalysis): 429 => 424
54. id2e1f666a (catalysis): 419 => 418
55. id31032ec6 (catalysis): 378 => 381
56. idc54f1dd6 (catalysis): iGB3 => 372
57. id7f0ab192 (catalysis): 435 => 434
58. id785f77c (catalysis): 434 => 429
59. id8c41a605 (catalysis): iGB5 => NeuAcα2-IGB5
60. idf2f68f0c (catalysis): 378 => 379
61. id3d0a66da (catalysis): 372 => 373
62. id6f0486f5 (biochemical reaction): Glycosphingolipid
metabolism => LacCer
63. d9f3a (catalysis): 433 => 431
64. ed131 (catalysis): 429 => 425
65. idfd516ebd (catalysis): 392 => 393
66. id5e54b57e (catalysis): Forssman-like iGb4 => 426
67. ea67e (catalysis): 432 => 428
68. idc487a501 (catalysis): Cytolipin R => Forssman-like iGb4
69. id436a6858 (catalysis): 416 => 418
70. ec707 (catalysis): 432 => 427
71. af156 (catalysis): 423 => 399
72. dab1d (catalysis): 427 => 423
73. id846f661 (catalysis): iGB3 => 392
74. id4a0879 (catalysis): 393 => 395
75. id4af402a5 (catalysis): 376 => 371
76. idd5e50c09 (catalysis): 373 => 394
77. b5857 (catalysis): 430 => 426
78. e5419 (catalysis): 433 => 432
79. idb7e8fffe (catalysis): iGB3 => 380